EC 1.1.1.1: alcohol dehydrogenase (BRENDA) (part 24 of 39)

KM (continued):
- 97.37 mM for furfural (pH 7.0, 30°C, with NADH); Saccharomyces cerevisiae [Ouyang 2021]

kcat:
- Km-values of active-site Co(II)substituted enzyme; Equus caballus [Adolph 1991]
- effects of tert-butanol, butyramide, valeramide and capronamide on turnover-number of ethanol; Mus musculus [Haseba 2006]
- kcat for isozymes ADH1, and ADH4 for all retinoid substrates in forward and reverse reaction; Mus musculus [Martras 2004b]
- kcat for isozymes ADH1B1, ADH1B2, and ADH4 for all retinoid substrates in forward and reverse reaction; Homo sapiens [Martras 2004b]
- kinetic data füor wild-type enzyme and chimeric enzyme created by insertion of an RTX domain from the adenylate cyclase of Bordetella pertussis into a loop near the catalytic active site of the thermostable alcohol dehydrogenase D (AdhD) from Pyrococcus furiosus; Pyrococcus furiosus [Abdallah 2018]
- kinetics of ethanol oxidation; Drosophila melanogaster, Drosophila simulans [Heinstra 1988]
- turnover-numbers for the class I isoenzymes with the substrates ethanol, methanol, ethylene glycol, benzyl alcohol, octanol, cyclohexanol and 16-hydroxyhexadecanoic acid; Homo sapiens [Wagner 1983]
- 0.00086 s-1 for ethanol; Picrophilus torridus [Hess 2008]
- 0.0019 s-1 for D-arabitol (at pH 7.9 and 25°C); Sphingomonas sp. A1 [Beer 2018]
- 0.004 s-1 for 1-butanol (pH 7.5, 23°C); Geobacillus stearothermophilus [Guo 2019]
- 0.0052 s-1 for D-ribonate (at pH 7.9 and 25°C); Sphingomonas sp. A1 [Beer 2018]
- 0.0052 s-1 for D-sorbitol (at pH 7.9 and 25°C); Sphingomonas sp. A1 [Beer 2018]
- 0.013 s-1 for methanol (pH 7.5, 23°C); Geobacillus stearothermophilus [Guo 2019]
- 0.018 s-1 for 13-cis-retinal (reduction with NADH); Equus caballus [Pocker 1996]
- 0.018 s-1 for 13-cis-retinol (oxidation with NAD+); Equus caballus [Pocker 1996]
- 0.018 s-1 for all-trans-retinal (pH 7.5, 25°C, isozyme ADH1B1); Homo sapiens [Martras 2004a]
- 0.019 s-1 for 1-propanol (pH 7.5, 23°C); Geobacillus stearothermophilus [Guo 2019]
- 0.019 s-1 for ethanol (pH 7.5, 23°C); Geobacillus stearothermophilus [Guo 2019]
- 0.021 s-1 for 11-cis-retinal (reduction with NADH); Equus caballus [Pocker 1996]
- 0.021 s-1 for D-talonate (at pH 7.9 and 25°C); Sphingomonas sp. A1 [Beer 2018]
- 0.022 s-1 for 11-cis-retinol (oxidation with NAD+); Equus caballus [Pocker 1996]
- 0.022 s-1 for all-trans-retinal (oxidation with NAD+); Equus caballus [Pocker 1996]
- 0.023 s-1 for 9-cis-retinal (reduction with NADH); Equus caballus [Pocker 1996]
- 0.025 s-1 for 9-cis-retinol (oxidation with NAD+); Equus caballus [Pocker 1996]
- 0.026 s-1 for tert-butanol (pH 7.5, 23°C); Geobacillus stearothermophilus [Guo 2019]
- 0.028 s-1 for all-trans-retinol (pH 7.5, 25°C, isozyme ADH1B1); Homo sapiens [Martras 2004a]
- 0.03 s-1 for 2,3-Butanediol (45°C, pH 8.8, cosubstrate: NADP+, wild-type enzyme); Pyrococcus furiosus [Campbell 2010]
- 0.03 s-1 for NADP+ (45°C, pH 8.8, cosubstrate: 2,3-butanediol, wild-type enzyme); Pyrococcus furiosus [Campbell 2010]
- 0.032 s-1 for D-xylonate (at pH 7.9 and 25°C); Sphingomonas sp. A1 [Beer 2018]
- 0.038 s-1 for Octanol (recombinant allozyme Ile308, pH 7.5, 25°C); Homo sapiens [Stroemberg 2002]
- 0.04 s-1 for Octanol (recombinant allozyme Val308, pH 7.5, 25°C); Homo sapiens [Stroemberg 2002]
- 0.041 s-1 for 1,3-Propanediol (pH 7.5, 23°C); Geobacillus stearothermophilus [Guo 2019]
- 0.05 s-1 for methanol; Alligator mississippiensis [Persson 1993]
- 0.053 s-1 for (R)-2-octanol; Equus caballus [Adolph 1991]
- 0.071 s-1 for 4-methoxyphenylacetone (pH 8.0, 60°C); Aeropyrum pernix [Hirakawa 2004]
- 0.0713 s-1 for 2-Pentanone; Equus caballus [Adolph 1991]
- 0.072 s-1 for tert-butyl acetoacetate (pH 8.0, 60°C); Aeropyrum pernix [Hirakawa 2004]
- 0.073 s-1 for 2,3-Butanediol (pH 8.8, 45°C, wild-type enzyme, cofactor: NAP+); Pyrococcus furiosus [Solanki 2017]
- 0.073 s-1 for NADP+ (pH 8.8, 45°C, wild-type enzyme); Pyrococcus furiosus [Solanki 2017]
- 0.076 s-1 for iso-propanol (pH 7.5, 23°C); Geobacillus stearothermophilus [Guo 2019]
- 0.08 s-1 for 3-methyl-1-butanol (mutant enzyme W54L); Equus caballus [Weinhold 1995]
- 0.0833 s-1 for butanol (pyrazole-insensitive enzyme, pH 7.5); Saimiri sciureus [Dafeldecker 1981a]
- 0.0833 s-1 for ethanol (pyrazole-insensitive enzyme, pH 7.5); Saimiri sciureus [Dafeldecker 1981a]
- 0.087 s-1 for retinol (recombinant allozyme Ile308, pH 7.5, 25°C); Homo sapiens [Stroemberg 2002]
- 0.088 s-1 for 3,4-dihydro-retinol (pH 7.5, 25°C, isozyme ADH1B2); Homo sapiens [Martras 2004a]
- 0.092 s-1 for 4-hydroxy-retinol (pH 7.5, 25°C, isozyme ADH1B1); Homo sapiens [Martras 2004a]
- 0.094 s-1 for 2-butanol (pH 7.5, 23°C); Geobacillus stearothermophilus [Guo 2019]
- 0.102 s-1 for methanol; Homo sapiens [Woronick 1975]
- 0.11 s-1 for retinol (recombinant allozyme Val308, pH 7.5, 25°C); Homo sapiens [Stroemberg 2002]
- 0.117 s-1 for methanol (pyrazole-sensitive enzyme, pH 7.5); Saimiri sciureus [Dafeldecker 1981a]
- 0.12 s-1 for 2-butanone; Equus caballus [Adolph 1991]
- 0.15 s-1 for Octanol; Alligator mississippiensis [Persson 1993]
- 0.167 s-1 for 4-oxo-retinal (pH 7.5, 25°C, isozyme ADH1B1); Homo sapiens [Martras 2004a]
- 0.167 s-1 for Cyclohexanol; Alligator mississippiensis [Persson 1993]
- 0.167 s-1 for ethanol (recombinant allozyme Ile308, pH 7.5, 25°C); Homo sapiens [Stroemberg 2002]
- 0.167 s-1 for Hexanol; Alligator mississippiensis [Persson 1993]
- 0.175 s-1 for ethanol (recombinant allozyme Val308, pH 7.5, 25°C); Homo sapiens [Stroemberg 2002]
- 0.18 s-1 for D-allonate (at pH 7.9 and 25°C); Sphingomonas sp. A1 [Beer 2018]
- 0.183 s-1 for 1-Pentanol; Homo sapiens [Dafeldecker 1986]
- 0.19 s-1 for D-altronate (at pH 7.9 and 25°C); Sphingomonas sp. A1 [Beer 2018]
- 0.2 s-1 for 3-hydroxy-2-butanone (45°C, pH 6.1, cosubstrate: NADPH, wild-type enzyme); Pyrococcus furiosus [Campbell 2010]
- 0.2 s-1 for NADPH (45°C, pH 6.1, cosubstrate: 3-hydroxy-2-butanone, wild-type enzyme); Pyrococcus furiosus [Campbell 2010]
- 0.21 s-1 for trans-cinnamaldehyde (mutant enzyme W95L,, in 0.1 M glycine-NaOH buffer (pH 10.5), at 65°C); Saccharolobus solfataricus [Pennacchio 2009]
- 0.217 s-1 for methanol (pyrazole-sensitive enzyme, pH 10.0); Saimiri sciureus [Dafeldecker 1981a]
- 0.22 s-1 for 3,4-dihydro-retinal (pH 7.5, 25°C, isozyme ADH1B2); Homo sapiens [Martras 2004a]
- 0.23 s-1 for ethanol (pH 8.0, 60°C); Aeropyrum pernix [Hirakawa 2004]
- 0.24 s-1 for 2-propanol (pH 8.0, 60°C); Aeropyrum pernix [Hirakawa 2004]
- 0.24 s-1 for p-nitrophenyl octanoate; Equus caballus [Tsai 1982]
- 0.245 s-1 for Pentanol; Homo sapiens [Wagner 1984]
- 0.25 s-1 for 2-propanol (in the presence of 3 mM NAD+, in 0.1 M glycine-NaOH, pH 9.2, at 65°C); Saccharolobus solfataricus [Raia 2001]
- 0.25 s-1 for 2-propanol (native enzyme, at 55°C); Saccharolobus solfataricus [Raia 1996]
- 0.25 s-1 for all-trans-retinol (pH 7.5, 25°C, isozyme ADH1B2); Homo sapiens [Martras 2004a]
- 0.26 s-1 for 1-propanol (pH 8.0, 60°C); Aeropyrum pernix [Hirakawa 2004]
- 0.27 s-1 for 3-methyl-1-butanol (wild-type enzyme Adh 1); Equus caballus [Weinhold 1995]
- 0.283 s-1 for Pentanol (pyrazole-sensitive enzyme, pH 7.5); Saimiri sciureus [Dafeldecker 1981a]
- 0.29 s-1 for 2,3-Butanediol (pH 8.8, 45°C, mutant enzyme G211S, cofactor: NADP+); Pyrococcus furiosus [Solanki 2017]
- 0.29 s-1 for NADP+ (pH 8.8, 45°C, mutant enzyme G211S); Pyrococcus furiosus [Solanki 2017]
- 0.3 s-1 for acetaldehyde (40°C, pH 9.0, 50 mM Tris-HCl, 4 M NaCl); Natronomonas pharaonis [Cao 2008]
- 0.31 s-1 for butan-2-ol (mutant enzyme W54L); Equus caballus [Weinhold 1995]
- 0.317 s-1 for acetone; Saccharolobus solfataricus [Rella 1987]
- 0.33 s-1 for acetone; Equus caballus [Adolph 1991]
- 0.333 s-1 for 12-Hydroxydodecanoic acid; Homo sapiens [Dafeldecker 1986]
- 0.333 s-1 for Pentanol (pyrazole-sensitive enzyme, pH 10.0); Saimiri sciureus [Dafeldecker 1981a]
- 0.35 s-1 for all-trans retinol (isoenzyme AA-ADH); Mesocricetus auratus [Keung 1996]
- 0.35 s-1 for benzyl alcohol (mutant enzyme W95L, in 0.1 M glycine-NaOH buffer (pH 10.5), at 65°C); Saccharolobus solfataricus [Pennacchio 2009]
- 0.35 s-1 for butanol (pyrazole-sensitive enzyme, pH 7.5); Saimiri sciureus [Dafeldecker 1981a]
- 0.36 s-1 for 3-hydroxy-2-butanone (45°C, pH 6.1, cosubstrate: NADH, wild-type enzyme); Pyrococcus furiosus [Campbell 2010]
- 0.36 s-1 for 3-Pentanone; Equus caballus [Adolph 1991]
- 0.36 s-1 for benzaldehyde (mutant enzyme W95L, in 0.1 M glycine-NaOH buffer (pH 10.5), at 65°C); Saccharolobus solfataricus [Pennacchio 2009]
- 0.36 s-1 for Butyraldehyde (mutant enzyme W95L, in 0.1 M glycine-NaOH buffer (pH 10.5), at 65°C); Saccharolobus solfataricus [Pennacchio 2009]
- 0.36 s-1 for NADH (45°C, pH 6.1, cosubstrate: 3-hydroxy-2-butanone, wild-type enzyme); Pyrococcus furiosus [Campbell 2010]
- 0.37 s-1 for 1-Hexanol (pH 8.0, 60°C); Aeropyrum pernix [Hirakawa 2004]
- 0.37 s-1 for 4-methoxybenzyl alcohol (wild type enzyme, in 0.1 M glycine-NaOH buffer (pH 10.5), at 65°C); Saccharolobus solfataricus [Pennacchio 2009]
- 0.38 s-1 for NADH (mutant enzyme W95L, in 0.1 M glycine-NaOH buffer (pH 10.5), at 65°C); Saccharolobus solfataricus [Pennacchio 2009]
- 0.383 s-1 for Cyclohexanol (isoenzyme ADH-2, pH 10.0); Rattus norvegicus [Julia 1987]
- 0.4 s-1 for 2-decanone (pH 8.0, 60°C); Aeropyrum pernix [Hirakawa 2004]
- 0.4 s-1 for all-trans-retinol; Homo sapiens [Kedishvili 1995]
- 0.4 s-1 for ethanol (40°C, pH 9.0, 50 mM Tris-HCl, 4 M NaCl); Natronomonas pharaonis [Cao 2008]
- 0.4 s-1 for ethanol (pyrazole-sensitive enzyme, pH 7.5); Saimiri sciureus [Dafeldecker 1981a]
- 0.4 s-1 for NAD+ (pH 8.0, 60°C); Aeropyrum pernix [Hirakawa 2004]
- 0.41 s-1 for 1-butanol (pH 8.0, 60°C); Aeropyrum pernix [Hirakawa 2004]
- 0.41 s-1 for NADH (pH 8.0, 60°C); Aeropyrum pernix [Hirakawa 2004]
- 0.42 s-1 for 1-Hexanol (mutant enzyme W95L, in 0.1 M glycine-NaOH buffer (pH 10.5), at 65°C); Saccharolobus solfataricus [Pennacchio 2009]
- 0.43 s-1 for 2,3-Butanediol (pH 8.8, 45°C, mutant enzyme G211InsC, cofactor: NAD+); Pyrococcus furiosus [Solanki 2017]
- 0.43 s-1 for NAD+ (pH 8.8, 45°C, mutant enzyme G211InsC); Pyrococcus furiosus [Solanki 2017]
- 0.45 s-1 for 1-Pentanol (pH 8.0, 60°C); Aeropyrum pernix [Hirakawa 2004]
- 0.45 s-1 for 2-propanol (carboxymethylated enzyme, at 55°C); Saccharolobus solfataricus [Raia 1996]
- 0.45 s-1 for butanol (pyrazole-sensitive enzyme and pyrazole-insensitive enzyme, pH 10.0); Saimiri sciureus [Dafeldecker 1981a]
- 0.45 s-1 for ethanol (pyrazole-insensitive enzyme, pH 10.0); Saimiri sciureus [Dafeldecker 1981a]
- 0.45 s-1 for Hexanol (recombinant isozyme ADH1, pH 7.5, 25°C); Mus musculus [Martras 2004b]
- 0.467 s-1 for ethanol; Alligator mississippiensis [Persson 1993]
- 0.467 s-1 for Vanillyl alcohol; Homo sapiens [Wagner 1984]
- 0.48 s-1 for 2-butanol (pH 8.0, 60°C); Aeropyrum pernix [Hirakawa 2004]
- 0.5 s-1 for ethanol (in the presence of 3 mM NAD+, in 0.1 M glycine-NaOH, pH 9.2, at 65°C); Saccharolobus solfataricus [Raia 2001]
- 0.5 s-1 for ethanol (native enzyme, at 55°C); Saccharolobus solfataricus [Raia 1996]
- 0.51 s-1 for 1-Heptanol (mutant enzyme W95L, in 0.1 M glycine-NaOH buffer (pH 10.5), at 65°C); Saccharolobus solfataricus [Pennacchio 2009]
- 0.52 s-1 for 2,3-Butanediol (pH 8.8, 45°C, mutant enzyme G211InsG, cofactor: NADP+); Pyrococcus furiosus [Solanki 2017]
- 0.52 s-1 for Cyclohexanol (pH 8.0, 60°C); Aeropyrum pernix [Hirakawa 2004]
- 0.52 s-1 for NAD+ (mutant enzyme W95L, in 0.1 M glycine-NaOH buffer (pH 10.5), at 65°C); Saccharolobus solfataricus [Pennacchio 2009]
- 0.52 s-1 for NADP+ (pH 8.8, 45°C, mutant enzyme G211InsG); Pyrococcus furiosus [Solanki 2017]
- 0.53 s-1 for 1-Pentanol (mutant enzyme W95L, in 0.1 M glycine-NaOH buffer (pH 10.5), at 65°C); Saccharolobus solfataricus [Pennacchio 2009]
- 0.53 s-1 for D-mannonate (at pH 7.9 and 25°C); Sphingomonas sp. A1 [Beer 2018]
- 0.55 s-1 for all-trans-retinal (pH 7.5, 25°C, isozyme ADH1B2); Homo sapiens [Martras 2004a]
- 0.567 s-1 for ethanol (pyrazole-sensitive enzyme); Saimiri sciureus [Dafeldecker 1981a]
- 0.58 s-1 for Isopropanol; Equus caballus [Adolph 1991]
- 0.583 s-1 for Cyclohexanol; Homo sapiens [Ditlow 1984]
- 0.6 s-1 for 2-Pentanol (pH 8.0, 60°C); Aeropyrum pernix [Hirakawa 2004]
- 0.6 s-1 for 4-methoxybenzaldehyde (in 50 mM Tris-HCl (pH 7.5) containing 0.2 mM NADH + H+, at 65°C); Saccharolobus solfataricus [Raia 2001]
- 0.6 s-1 for 4-methoxybenzaldehyde (native enzyme, at 55°C); Saccharolobus solfataricus [Raia 1996]
- 0.6 s-1 for 4-methoxybenzyl alcohol (pH 8.0, 60°C); Aeropyrum pernix [Hirakawa 2004]
- 0.65 s-1 for 2,2-dichloroacetophenone (65°C, pH 5.0); Sulfolobus acidocaldarius [Pennacchio 2013a]
- 0.65 s-1 for Cyclohexanol (in the presence of 3 mM NAD+, in 0.1 M glycine-NaOH, pH 9.2, at 65°C); Saccharolobus solfataricus [Raia 2001]
- 0.65 s-1 for Cyclohexanol (native enzyme, at 55°C); Saccharolobus solfataricus [Raia 1996]
- 0.667 s-1 for Pentanol (pH 7.5, anodic enzyme form); Homo sapiens [Bosron 1977]
- 0.683 s-1 for 3-Pyridylcarbinol (pH 7.5, anodic enzyme form); Homo sapiens [Bosron 1977]
- 0.7 s-1 for 4-carboxybenzaldehyde (in 50 mM Tris-HCl (pH 7.5) containing 0.2 mM NADH + H+, at 65°C); Saccharolobus solfataricus [Raia 2001]
- 0.7 s-1 for 4-carboxybenzaldehyde (native enzyme, at 55°C); Saccharolobus solfataricus [Raia 1996]
- 0.7 s-1 for butanol (pH 7.5, anodic enzyme form); Homo sapiens [Bosron 1977]
- 0.7 s-1 for ethanol (pH 7.5, anodic enzyme form); Homo sapiens [Bosron 1977]
- 0.7-1 s-1 for 2-nonanone (pH 8.0, 60°C); Aeropyrum pernix [Hirakawa 2004]
- 0.717 s-1 for NAD+ (pH 7.5, anodic enzyme form); Homo sapiens [Bosron 1977]
- 0.73 s-1 for 2-Heptanone (pH 8.0, 60°C); Aeropyrum pernix [Hirakawa 2004]
- 0.73 s-1 for propanal (pH 7.0, 30°C); Saccharomyces cerevisiae [Wang 2017]
- 0.74 s-1 for 2-Octanone (pH 8.0, 60°C); Aeropyrum pernix [Hirakawa 2004]
- 0.75 s-1 for 2-propanol; Homo sapiens [Ditlow 1984]
- 0.75 s-1 for Cyclohexanol (enzyme form ADH-2); Coturnix coturnix [Nussrallah 1989]
- 0.75 s-1 for ethylene glycol; Homo sapiens [Ditlow 1984]
- 0.77 s-1 for 2-Pentanone (pH 8.0, 60°C); Aeropyrum pernix [Hirakawa 2004]
- 0.78 s-1 for benzyl alcohol; Equus caballus [Ryzewski 1977]
- 0.82 s-1 for Isobutyraldehyde (mutant enzyme W95L, in 0.1 M glycine-NaOH buffer (pH 10.5), at 65°C); Saccharolobus solfataricus [Pennacchio 2009]
- 0.833 s-1 for 1-butanol (isoenzyme ADH-3, pH 10.0); Rattus norvegicus [Julia 1987]
- 0.84 s-1 for NAD+ (65°C); Thermus thermophilus [Pennacchio 2008]
- 0.84 s-1 for NAD+ (pH 10.5, 65°C); Thermus thermophilus [Pennacchio 2008]
- 0.85 s-1 for ethanol (carboxymethylated enzyme, at 55°C); Saccharolobus solfataricus [Raia 1996]
- 0.86 s-1 for 2,3-Butanediol (pH 8.8, 45°C, mutant enzyme G211InsC, cofactor: NADP+); Pyrococcus furiosus [Solanki 2017]
- 0.86 s-1 for NADP+ (pH 8.8, 45°C, mutant enzyme G211InsC); Pyrococcus furiosus [Solanki 2017]
- 0.87 s-1 for (S)-2-pentanol; Equus caballus [Adolph 1991]
- 0.9 s-1 for 5beta-Pregnan-21-ol-3,20-dione hemisuccinate; Equus caballus [Ryzewski 1977]
- 0.9 s-1 for all-trans-retinol (pH 7.5, 25°C, isozyme ADH4); Homo sapiens [Martras 2004a]
- 0.92 s-1 for 2,3-Butanediol (pH 8.8, 45°C, mutant enzyme G211C, cofactor: NADP+); Pyrococcus furiosus [Solanki 2017]
- 0.92 s-1 for NADP+ (pH 8.8, 45°C, mutant enzyme G211C); Pyrococcus furiosus [Solanki 2017]
- 0.94 s-1 for Butyl alcohol; Equus caballus [Ryzewski 1977]
- 0.98 s-1 for cis-decahydro-1-naphthol (65°C, pH 8.0); Sulfolobus acidocaldarius [Pennacchio 2010a]
- 0.98 s-1 for D-gluconate (at pH 7.9 and 25°C); Sphingomonas sp. A1 [Beer 2018]
- 0.983 s-1 for Anisaldehyde; Saccharolobus solfataricus [Rella 1987]
- 0.99 s-1 for hexyl alcohol; Equus caballus [Ryzewski 1977]
- 1 s-1 for (R)-2-butanol (wild type enzyme, in 0.1 M glycine-NaOH buffer (pH 10.5), at 65°C); Saccharolobus solfataricus [Pennacchio 2009]
- 1 s-1 for (S)-2-butanol; Equus caballus [Adolph 1991]
- 1 s-1 for 1-Octanol (isoenzyme ADH-3, pH 10.0); Rattus norvegicus [Julia 1987]
- 1 s-1 for 2,3-Butanediol (45°C, pH 8.8, cosubstrate: NAD+, wild-type enzyme); Pyrococcus furiosus [Campbell 2010]
- 1 s-1 for benzyl alcohol (isoenzyme ADH-3, pH 10.0); Rattus norvegicus [Julia 1987]
- 1 s-1 for ethanol (isoenzyme ADH-3, pH 10.0); Rattus norvegicus [Julia 1987]
- 1 s-1 for NAD+ (45°C, pH 8.8, cosubstrate: 2,3-butanediol, wild-type enzyme); Pyrococcus furiosus [Campbell 2010]
- 1 s-1 for NAD+ (cosubstrate butan-1-ol, pH 7.0, 30°C); Mycobacterium sp. [Takeda 2014]
- 1 s-1 for NAD+ (mutant W49F/W87F/V260A, 30°C, pH not specified in the publication); Geobacillus stearothermophilus [Meadows 2014]
- 1.01 s-1 for (R)-2-pentanol; Equus caballus [Adolph 1991]
- 1.02 s-1 for benzyl alcohol (pH 8.0, 60°C); Aeropyrum pernix [Hirakawa 2004]
- 1.02 s-1 for Cyclopentanone; Saccharolobus solfataricus [Rella 1987]
- 1.03 s-1 for 12-hydroxydodecanoate (isoenzyme TT-ADH); Mesocricetus auratus [Keung 1996]
- 1.08 s-1 for 2-Hexanone (pH 8.0, 60°C); Aeropyrum pernix [Hirakawa 2004]
- 1.1 s-1 for (R)-2-pentanol (wild type enzyme, in 0.1 M glycine-NaOH buffer (pH 10.5), at 65°C); Saccharolobus solfataricus [Pennacchio 2009]
- 1.1 s-1 for (S)-(-)-1-phenylethanol (65°C); Thermus thermophilus [Pennacchio 2008]
- 1.1 s-1 for (S)-1-phenylethanol (pH 10.5, 65°C); Thermus thermophilus [Pennacchio 2008]
- 1.1 s-1 for 2,3-Butanediol (pH 8.8, 45°C, mutant enzyme G211C, cofactor: NAD+); Pyrococcus furiosus [Solanki 2017]
- 1.1 s-1 for 3-hydroxy-2-butanone (45°C, pH 6.1, cosubstrate: NADH, mutant enzyme K249G/H255R); Pyrococcus furiosus [Campbell 2010]
- 1.1 s-1 for 4-bromobenzyl alcohol (native enzyme, at 55°C); Saccharolobus solfataricus [Raia 1996]
- 1.1 s-1 for 4-bromobenzylalcohol (in the presence of 3 mM NAD+, in 0.1 M glycine-NaOH, pH 9.2, at 65°C); Saccharolobus solfataricus [Raia 2001]
- 1.1 s-1 for butanol; Alligator mississippiensis [Persson 1993]
- 1.1 s-1 for NAD+ (pH 8.8, 45°C, mutant enzyme G211C); Pyrococcus furiosus [Solanki 2017]
- 1.1 s-1 for NADH (45°C, pH 6.1, cosubstrate: 3-hydroxy-2-butanone, mutant enzyme K249G/H255R); Pyrococcus furiosus [Campbell 2010]
- 1.17 s-1 for 1-Pentanol (isoenzyme ADH-3, pH 10.0); Rattus norvegicus [Julia 1987]
- 1.17 s-1 for Propyl alcohol; Equus caballus [Ryzewski 1977]
- 1.2 s-1 for (S)-2-butanol (wild type enzyme, in 0.1 M glycine-NaOH buffer (pH 10.5), at 65°C); Saccharolobus solfataricus [Pennacchio 2009]
- 1.2 s-1 for 1-propanol (in the presence of 3 mM NAD+, in 0.1 M glycine-NaOH, pH 9.2, at 65°C); Saccharolobus solfataricus [Raia 2001]
- 1.2 s-1 for 1-propanol (native enzyme, at 55°C); Saccharolobus solfataricus [Raia 1996]
- 1.2 s-1 for 3-bromobenzyl alcohol (native enzyme, at 55°C); Saccharolobus solfataricus [Raia 1996]
- 1.2 s-1 for 3-bromobenzylalcohol (in the presence of 3 mM NAD+, in 0.1 M glycine-NaOH, pH 9.2, at 65°C); Saccharolobus solfataricus [Raia 2001]
- 1.2 s-1 for 3-hydroxy-2-butanone (45°C, pH 6.1, cosubstrate: NADPH, mutant enzyme K249G/H255R); Pyrococcus furiosus [Campbell 2010]
- 1.2 s-1 for 3-methoxybenzylalcohol (in the presence of 5 mM benzylalcohol, in 0.1 M glycine-NaOH, pH 9.2, at 65°C); Saccharolobus solfataricus [Raia 2001]
- 1.2 s-1 for Cyclohexanol (carboxymethylated enzyme, at 55°C); Saccharolobus solfataricus [Raia 1996]
- 1.2 s-1 for Cyclohexanol (wild type enzyme, at 65°C); Saccharolobus solfataricus [Giordano 1999]
- 1.2 s-1 for Cyclohexanol (wild type enzyme, in 0.1 M glycine-NaOH buffer (pH 10.5), at 65°C); Saccharolobus solfataricus [Pennacchio 2009]
- 1.2 s-1 for NADPH (45°C, pH 6.1, cosubstrate: 3-hydroxy-2-butanone, mutant enzyme K249G/H255R); Pyrococcus furiosus [Campbell 2010]
- 1.22 s-1 for 3,4-dihydro-retinal (pH 7.5, 25°C, isozyme ADH4); Homo sapiens [Martras 2004a]
- 1.22 s-1 for 3-methylbutan-2-one; Saccharolobus solfataricus [Rella 1987]
- 1.22 s-1 for benzaldehyde (pH 8.0, 60°C); Aeropyrum pernix [Hirakawa 2004]
- 1.27 s-1 for 12-hydroxydodecanoate (isoenzyme ADH-3, pH 10.0); Rattus norvegicus [Julia 1987]
- 1.27 s-1 for cyclohexanone (pH 8.0, 60°C); Aeropyrum pernix [Hirakawa 2004]
- 1.27 s-1 for ethanol; Equus caballus [Ryzewski 1977]
- 1.28 s-1 for formaldehyde (pH 7.0, 30°C); Saccharomyces cerevisiae [Wang 2017]
- 1.3 s-1 for all-trans retinol; Mesocricetus auratus [Keung 1988]
- 1.3 s-1 for all-trans retinol (isoenzyme TT-ADH); Mesocricetus auratus [Keung 1996]
- 1.37 s-1 for benzyl alcohol; Mesocricetus auratus [Keung 1988]
- 1.4 s-1 for 2-dehydro-3-deoxy-D-gluconate (at pH 7.9 and 25°C); Sphingomonas sp. A1 [Beer 2018]
- 1.4 s-1 for 3-Methoxybenzyl alcohol (native enzyme, at 55°C); Saccharolobus solfataricus [Raia 1996]
- 1.4 s-1 for 3-methoxybenzylalcohol (in the presence of 3 mM NAD+, in 0.1 M glycine-NaOH, pH 9.2, at 65°C); Saccharolobus solfataricus [Raia 2001]
- 1.4 s-1 for benzyl alcohol (native enzyme, at 55°C); Saccharolobus solfataricus [Raia 1996]
- 1.4 s-1 for benzylalcohol (in the presence of 3 mM NAD+, in 0.1 M glycine-NaOH, pH 9.2, at 65°C); Saccharolobus solfataricus [Raia 2001]
- 1.4 s-1 for NAD+ (in 0.1 M glycine-NaOH, pH 9.2, at 65°C); Saccharolobus solfataricus [Raia 2001]
- 1.4 s-1 for NAD+ (mutant W49F/W167Y/V260A, 30°C, pH not specified in the publication); Geobacillus stearothermophilus [Meadows 2014]
- 1.4 s-1 for NAD+ (native enzyme, at 55°C); Saccharolobus solfataricus [Raia 1996]
- 1.45 s-1 for 12-hydroxydodecanoate (enzyme form ADH-3); Coturnix coturnix [Nussrallah 1989]
- 1.5 s-1 for 3-Pentanol (wild type enzyme, in 0.1 M glycine-NaOH buffer (pH 10.5), at 65°C); Saccharolobus solfataricus [Pennacchio 2009]
- 1.5 s-1 for 4-methoxybenzyl alcohol (native enzyme, at 55°C); Saccharolobus solfataricus [Raia 1996]
- 1.5 s-1 for 4-methoxybenzylalcohol (in the presence of 3 mM NAD+, in 0.1 M glycine-NaOH, pH 9.2, at 65°C); Saccharolobus solfataricus [Raia 2001]
- 1.5 s-1 for Cyclohexanol (isoenzyme ADH-3, pH 10.0); Rattus norvegicus [Julia 1987]
- 1.52 s-1 for (S)-2-octanol; Equus caballus [Adolph 1991]
- 1.55 s-1 for all-trans-retinol (oxidation with NAD+); Equus caballus [Pocker 1996]
- 1.58 s-1 for furfural (pH 7.0, 30°C); Saccharomyces cerevisiae [Wang 2017]
- 1.6 s-1 for 1-Heptanol (wild type enzyme, in 0.1 M glycine-NaOH buffer (pH 10.5), at 65°C); Saccharolobus solfataricus [Pennacchio 2009]
- 1.6 s-1 for 2-ethoxyethanol (wild type enzyme, in 0.1 M glycine-NaOH buffer (pH 10.5), at 65°C); Saccharolobus solfataricus [Pennacchio 2009]
- 1.6 s-1 for 4-methoxybenzyl alcohol (65°C); Thermus thermophilus [Pennacchio 2008]
- 1.6 s-1 for 4-methoxybenzyl alcohol (pH 10.5, 65°C); Thermus thermophilus [Pennacchio 2008]
- 1.6 s-1 for benzil (65°C, pH 5.0); Sulfolobus acidocaldarius [Pennacchio 2013a]
- 1.67 s-1 for 2-Buten-1-ol (isoenzyme ADH-3, pH 10.0); Rattus norvegicus [Julia 1987]
- 1.68 s-1 for benzyl alcohol; Saccharolobus solfataricus [Rella 1987]
- 1.7 s-1 for (R)-2-butanol (mutant enzyme W95L/N249Y, in 0.1 M glycine-NaOH buffer (pH 10.5), at 65°C); Saccharolobus solfataricus [Pennacchio 2009]
- 1.7 s-1 for 2,2,2-trifluoroacetophenone (65°C, pH 5.0); Sulfolobus acidocaldarius [Pennacchio 2013a]
- 1.7 s-1 for 2,3-Butanediol (pH 8.8, 45°C, mutant enzyme G211InsA, cofactor: NAD+); Pyrococcus furiosus [Solanki 2017]
- 1.7 s-1 for NAD+ (pH 8.8, 45°C, mutant enzyme G211InsA); Pyrococcus furiosus [Solanki 2017]
- 1.75 s-1 for Cyclohexanol (isoenzyme ADH-1, pH 10.0); Rattus norvegicus [Julia 1987]
- 1.75 s-1 for Cyclohexanol (isoenzyme BB-ADH); Mesocricetus auratus [Keung 1996]
- 1.78 s-1 for ethanol (in the presence of 0.025 mM Zn2+, at pH 9.5 and 37°C); Bacillus subtilis [Ashraf 2017b]
- 1.8 s-1 for benzaldehyde (carboxymethylated enzyme, at 55°C); Saccharolobus solfataricus [Raia 1996]
- 1.83 s-1 for all-trans-retinal (pH 7.5, 25°C, isozyme ADH4); Homo sapiens [Martras 2004a]
- 1.83 s-1 for tryptophol; Homo sapiens [Ditlow 1984]
- 1.85 s-1 for octan-1-ol (enzyme form ADH-3); Coturnix coturnix [Nussrallah 1989]
- 1.88 s-1 for ethanol; Saccharolobus solfataricus [Rella 1987]
- 1.9 s-1 for (R)-2-pentanol (mutant enzyme W95L/N249Y, in 0.1 M glycine-NaOH buffer (pH 10.5), at 65°C); Saccharolobus solfataricus [Pennacchio 2009]
- 1.9 s-1 for all-trans retinol (isoenzyme BB-ADH); Mesocricetus auratus [Keung 1996]
- 1.9 s-1 for ethyl benzoylformate (65°C, pH 5.0); Sulfolobus acidocaldarius [Pennacchio 2013a]
- 1.9 s-1 for NAD+ (mutant V260A, 30°C, pH not specified in the publication); Geobacillus stearothermophilus [Meadows 2014]
- 1.9 s-1 for NAD+ (mutant Y25A/W49F/W167Y/V260A, 30°C, pH not specified in the publication); Geobacillus stearothermophilus [Meadows 2014]
- 1.92 s-1 for ethanol (recombinant isozyme ADH1, pH 7.5, 25°C); Mus musculus [Martras 2004b]
- 1.93 s-1 for butan-2-one; Saccharolobus solfataricus [Rella 1987]
- 1.97 s-1 for butan-1-ol; Saccharolobus solfataricus [Rella 1987]
- 1.98 s-1 for 1,4-Butanediol (pH 10, 60°C); Pyrobaculum calidifontis [Ashraf 2017a]
- 1.99 s-1 for Butanal (pH 7.0, 30°C); Saccharomyces cerevisiae [Wang 2017]
- 10 s-1 for 2,2,2-trifluoroacetophenone (65°C, pH 5.5); Sulfolobus acidocaldarius [Pennacchio 2010a]
- 10.2 s-1 for ethanol (pH 10.0, anodic enzyme form); Homo sapiens [Bosron 1977]
- 10.3 s-1 for NADH (wild type enzyme, at 65°C, in the presence of benzaldehyde); Saccharolobus solfataricus [Giordano 1999]
- 10.3 s-1 for NADH (wild type enzyme, in 0.1 M glycine-NaOH buffer (pH 10.5), at 65°C); Saccharolobus solfataricus [Pennacchio 2009]
- 10.4 s-1 for NAD+ (cosubstrate 1-phenylethanol, pH 9.0, 70°C); Thermococcus kodakarensis [Wu 2013]
- 10.5 s-1 for NADP+ (cosubstrate 1-phenylethanol, pH 9.0, 70°C); Thermococcus kodakarensis [Wu 2013]
- 101 s-1 for (2E)-but-2-en-1-ol (pH 8.0, 55°C); Yokenella sp. [Ying 2014]
- 102 s-1 for Butanal (cosubstrate NADH, pH 7.0, 30°C); Mycobacterium sp. [Takeda 2014]
- 102 s-1 for ethanol (mutant enzyme W54L); Equus caballus [Weinhold 1995]
- 109.5 s-1 for ethanol (30°C, pH 9.0); Flavobacterium frigidimaris [Kazuoka 2007]
- 11.3 s-1 for benzaldehyde (wild type enzyme, at 65°C); Saccharolobus solfataricus [Giordano 1999]
- 11.3 s-1 for benzaldehyde (wild type enzyme, in 0.1 M glycine-NaOH buffer (pH 10.5), at 65°C); Saccharolobus solfataricus [Pennacchio 2009]
- 11.9 s-1 for 1-Heptanol (mutant enzyme W95L/N249Y, in 0.1 M glycine-NaOH buffer (pH 10.5), at 65°C); Saccharolobus solfataricus [Pennacchio 2009]
- 11.9 s-1 for butan-2-ol (wild-type enzyme Adh 1); Equus caballus [Weinhold 1995]
- 118 s-1 for butanol (wild-type enzyme Adh 1); Equus caballus [Weinhold 1995]

References:
[Dafeldecker 1986] Dafeldecker, W.P.; Vallee, B.L. Organ-specific human alcohol dehydrogenase: isolation and characterization of isozymes from testis (1986), Biochem. Biophys. Res. Commun., 134, 1056-1063.
[Woronick 1975] Woronick, C.L. Alcohol dehydrogenase from human liver (1975), Methods Enzymol., 41B, 369-374.
[Wagner 1983] Wagner, F.W.; Burger, A.R.; Vallee, B.L. Kinetic properties of human liver alcohol dehydrogenase: oxidation of alcohols by class I isoenzymes (1983), Biochemistry, 22, 1857-1863.
[Ditlow 1984] Ditlow, C.C.; Holmquist, B.; Morelock, M.M.; Vallee, B.L. Physical and enzymatic properties of a class II alcohol dehydrogenase isozyme of human liver: pi-ADH (1984), Biochemistry, 23, 6363-6368.
[Wagner 1984] Wagner, F.W.; Pares, X.; Holmquist, B.; Vallee, B.L. Physical and enzymatic properties of a class III isozyme of human liver alcohol dehydrogenase: chi-ADH (1984), Biochemistry, 23, 2193-2199.
[Bosron 1977] Bosron, W.F.; Li, T.K. Isolation and characterization of an anodic form of human liver alcohol dehydrogenase (1977), Biochem. Biophys. Res. Commun., 74, 85-91.
[Dafeldecker 1981a] Dafeldecker, W.P.; Pares, X.; Vallee, B.L.; Bosron, W.F.; Li, T.K. Simian liver alcohol dehydrogenase: isolation and characterization of isoenzymes from Saimiri sciureus (1981), Biochemistry, 20, 856-861.
[Adolph 1991] Adolph, H.W.; Maurer, P.; Schneider-Bernloehr, H.; Sartorius, C.; Zeppezauer, M. Substrate specificity and stereoselectivity of horse liver alcohol dehydrogenase. Kinetic evaluation of binding and activation parameters controlling the catalytic cycles of unbranched, acyclic secondary alcohols and ketones as substrates of the native and active-site-specific Co(II)-substituted enzyme (1991), Eur. J. Biochem., 201, 615-625.
[Tsai 1982] Tsai, C.S. Multifunctionality of liver alcohol dehydrogenase: kinetic and mechanistic studies of esterase reaction (1982), Arch. Biochem. Biophys., 213, 635-642.
[Ryzewski 1977] Ryzewski, C.N.; Pietruszko, R. Horse liver alcohol dehydrogenase SS: purification and characterization of the homogenous isoenzyme (1977), Arch. Biochem. Biophys., 183, 73-82.
[Keung 1988] Keung, W.M. A genuine organ specific alcohol dehydrogenase from hamster testes: isolation, characterization and developmental changes (1988), Biochem. Biophys. Res. Commun., 156, 38-45.
[Julia 1987] Julia, P.; Farres, J.; Pares, X. Characterization of three isoenzymes of rat alcohol dehydrogenase. Tissue distribution and physical and enzymatic properties (1987), Eur. J. Biochem., 162, 179-189.
[Kedishvili 1995] Kedishvili, N.Y.; Bosron, W.F.; Stone, C.L.; Hurley, T.D.; Peggs, C.F.; Thomasson, H.R.; Popov, K.M.; Carr, L.G.; Edenberg, H.J.; Li, T.K. Expression and kinetic characterization of recombinant human stomach alcohol dehydrogenase. Active-site amino acid sequence explains substrate specificity copared with liver isozymes (1995), J. Biol. Chem., 270, 3625-3630.
[Nussrallah 1989] Nussrallah, B.A.; Dam, R.; Wagner, F.W. Characterization of Coturnix quail liver alcohol dehydrogenase enzymes (1989), Biochemistry, 28, 6245-6251.
[Heinstra 1988] Heinstra, P.W.H.; Thoerig, G.E.W.; Scharloo, W.; Drenth, W.; Nolte, R.J.M. Kinetics and thermodynamics of ethanol oxidation catalyzed by genetic variants of the alcohol dehydrogenase from Drosophila melanogaster and D. simulans (1988), Biochim. Biophys. Acta, 967, 224-233.
[Rella 1987] Rella, R.; Raia, C.A.; Pensa, M.; Pisani, F.M.; Gambacorta, A.; de Rosa, M.; Rossi, M. A novel archaebacterial NAD+-dependent alcohol dehydrogenase. Purification and properties (1987), Eur. J. Biochem., 167, 475-479.
[Weinhold 1995] Weinhold, E.G.; Benner, S.A. Engineering yeast alcohol dehydrogenase. Replacing Trp54 by Leu broadens substrate specificity (1995), Protein Eng., 8, 457-461.
[Pocker 1996] Pocker, Y.; Li, H. Mechanistic enzymology of liver alcohol dehydrogenase. Kinetic and stereochemical characterization of retinal oxidation and reduction (1996), Adv. Exp.Med. Biol., 6, 331-338.
[Keung 1996] Keung, W.M. Isolation and characterization of three alcohol dehydrogenase isozymes from Syrian golden hamster (1996), Alcohol. Clin. Exp. Res., 20, 213-220.
[Persson 1993] Persson, B.; Bergman, T.; Keung, W.M.; Waldenstroem, U.; Holmquist, B.; Vallee, B.L.; Joernvall, H. Basic features of class-I alcohol dehydrogenase variable and constant segments coordinated by inter-class and intra-class variabvility. Conclusions from characterization of the alligator enzyme (1993), Eur. J. Biochem., 216, 49-56.
[Martras 2004a] Martras, S.; Alvarez, R.; Gallego, O.; Dominguez, M.; de Lera, A.R.; Farres, J.; Pares, X. Kinetics of human alcohol dehydrogenase with ring-oxidized retinoids: effect of Tween 80 (2004), Arch. Biochem. Biophys., 430, 210-217.
[Stroemberg 2002] Stroemberg, P.; Svensson, S.; Hedberg, J.J.; Nordling, E.; Hoog, J.O. Identification and characterisation of two allelic forms of human alcohol dehydrogenase 2 (2002), Cell. Mol. Life Sci., 59, 552-559.
[Martras 2004b] Martras, S.; Alvarez, R.; Martinez, S.E.; Torres, D.; Gallego, O.; Duester, G.; Farres, J.; de Lera, A.R.; Pares, X. The specificity of alcohol dehydrogenase with cis-retinoids. Activity with 11-cis-retinol and localization in retina (2004), Eur. J. Biochem., 271, 1660-1670.
[Haseba 2006] Haseba, T.; Duester, G.; Shimizu, A.; Yamamoto, I.; Kameyama, K.; Ohno, Y. In vivo contribution of class III alcohol dehydrogenase (ADH3) to alcohol metabolism through activation by cytoplasmic solution hydrophobicity (2006), Biochim. Biophys. Acta, 1762, 276-283.
[Kazuoka 2007] Kazuoka, T.; Oikawa, T.; Muraoka, I.; Kuroda, S.; Soda, K. A cold-active and thermostable alcohol dehydrogenase of a psychrotorelant from Antarctic seawater, Flavobacterium frigidimaris KUC-1 (2007), Extremophiles, 11, 257-267.
[Raia 1996] Raia, C.A.; Caruso, C.; Marino, M.; Vespa, N.; Rossi, M. Activation of Sulfolobus solfataricus alcohol dehydrogenase by modification of cysteine residue 38 with iodoacetic acid (1996), Biochemistry, 35, 638-647.
[Giordano 1999] Giordano, A.; Cannio, R.; La Cara, F.; Bartolucci, S.; Rossi, M.; Raia, C.A. Asn249Tyr substitution at the coenzyme binding domain activates Sulfolobus solfataricus alcohol dehydrogenase and increases its thermal stability. (1999), Biochemistry, 38, 3043-3054.
[Raia 2001] Raia, C.A.; Giordano, A.; Rossi, M. Alcohol dehydrogenase from Sulfolobus solfataricus (2001), Methods Enzymol., 331, 176-195.
[Pennacchio 2008] Pennacchio, A.; Pucci, B.; Secundo, F.; La Cara, F.; Rossi, M.; Raia, C.A. Purification and characterization of a novel recombinant highly enantioselective short-chain NAD(H)-dependent alcohol dehydrogenase from Thermus thermophilus (2008), Appl. Environ. Microbiol., 74, 3949-3958.
[Hess 2008] Hess, M.; Antranikian, G. Archaeal alcohol dehydrogenase active at increased temperatures and in the presence of organic solvents (2008), Appl. Microbiol. Biotechnol., 77, 1003-1013.
[Cao 2008] Cao, Y.; Liao, L.; Xu, X.W.; Oren, A.; Wang, C.; Zhu, X.F.; Wu, M. Characterization of alcohol dehydrogenase from the haloalkaliphilic archaeon Natronomonas pharaonis (2008), Extremophiles, 12, 471-476.
[Pennacchio 2009] Pennacchio, A.; Esposito, L.; Zagari, A.; Rossi, M.; Raia, C.A. Role of Tryptophan 95 in substrate specificity and structural stability of Sulfolobus solfataricus alcohol dehydrogenase (2009), Extremophiles, 13, 751-761.
[Pennacchio 2013a] Pennacchio, A.; Sannino, V.; Sorrentino, G.; Rossi, M.; Raia, C.A.; Esposito, L. Biochemical and structural characterization of recombinant short-chain NAD(H)-dependent dehydrogenase/reductase from Sulfolobus acidocaldarius highly enantioselective on diaryl diketone benzil (2013), Appl. Microbiol. Biotechnol., 97, 3949-3964.
[Pennacchio 2010a] Pennacchio, A.; Giordano, A.; Pucci, B.; Rossi, M.; Raia, C.A. Biochemical characterization of a recombinant short-chain NAD(H)-dependent dehydrogenase/reductase from Sulfolobus acidocaldarius (2010), Extremophiles, 14, 193-204.
[Hirakawa 2004] Hirakawa, H.; Kamiya, N.; Kawarabayashi, Y.; Nagamune, T. Properties of an alcohol dehydrogenase from the hyperthermophilic archaeon Aeropyrum pernix K1 (2004), J. Biosci. Bioeng., 97, 202-206.
[Wu 2013] Wu, X.; Zhang, C.; Orita, I.; Imanaka, T.; Fukui, T.; Xing, X.H. Thermostable alcohol dehydrogenase from Thermococcus kodakarensis KOD1 for enantioselective bioconversion of aromatic secondary alcohols (2013), Appl. Environ. Microbiol., 79, 2209-2217.
[Ying 2014] Ying, X.; Wang, Y.; Xiong, B.; Wu, T.; Xie, L.; Yu, M.; Wang, Z. Characterization of an allylic/benzyl alcohol dehydrogenase from Yokenella sp. strain WZY002, an organism potentially useful for the synthesis of alpha,beta-unsaturated alcohols from allylic aldehydes and ketones (2014), Appl. Environ. Microbiol., 80, 2399-2409.
[Meadows 2014] Meadows, C.W.; Tsang, J.E.; Klinman, J.P. Picosecond-resolved fluorescence studies of substrate and cofactor-binding domain mutants in a thermophilic alcohol dehydrogenase uncover an extended network of communication (2014), J. Am. Chem. Soc., 136, 14821-14833.
[Takeda 2014] Takeda, M.; Anamizu, S.; Motomatsu, S.; Chen, X.; Thapa Chhetri, R. Identification and characterization of a mycobacterial NAD+-dependent alcohol dehydrogenase with superior reduction of diacetyl to (S)-acetoin (2014), Biosci. Biotechnol. Biochem., 78, 1879-1886.
[Wang 2017] Wang, H.; Xiao, D.; Zhou, C.; Wang, L.; Wu, L.; Lu, Y.; Xiang, Q.; Zhao, K.; Li, X.; Ma, M. YLL056C from Saccharomyces cerevisiae encodes a novel protein with aldehyde reductase activity (2017), Appl. Microbiol. Biotechnol., 101, 4507-4520.
[Ashraf 2017a] Ashraf, R.; Rashid, N.; Kanai, T.; Imanaka, T.; Akhtar, M. Pcal_1311, an alcohol dehydrogenase homologue from Pyrobaculum calidifontis, displays NADH-dependent high aldehyde reductase activity (2017), Extremophiles, 21, 1101-1110.
[Abdallah 2018] Abdallah, W.; Solanki, K.; Banta, S. Insertion of a calcium-responsive beta-roll domain into a thermostable alcohol dehydrogenase enables tunable control over cofactor selectivity (2018), ACS Catal., 8, 1602-1613 .
[Campbell 2010] Campbell, E.; Wheeldon, I.; Banta, S. Broadening the cofactor specificity of a thermostable alcohol dehydrogenase using rational protein design introduces novel kinetic transient behavior (2010), Biotechnol. Bioeng., 107, 763-774 .
[Beer 2018] Beer, B.; Pick, A.; Doering, M.; Lommes, P.; Sieber, V. Substrate scope of a dehydrogenase from Sphingomonas species A1 and its potential application in the synthesis of rare sugars and sugar derivatives (2018), Microb. Biotechnol., 11, 747-758 .
[Solanki 2017] Solanki, K.; Abdallah, W.; Banta, S. Engineering the cofactor specificity of an alcohol dehydrogenase via single mutations or insertions distal to the 2'-phosphate group of NADP(H) (2017), Protein Eng. Des. Sel., 30, 373-380 .
[Ashraf 2017b] Ashraf, R.; Rashid, N.; Basheer, S.; Aziz, I.; Akhtar, M. Glutathione-dependent formaldehyde dehydrogenase homolog from Bacillus subtilis strain R5 is a propanol-preferring alcohol dehydrogenase (2017), Biochemistry, 82, 13-23 .
[Guo 2019] Guo, X.; Feng, Y.; Wang, X.; Liu, Y.; Liu, W.; Li, Q.; Wang, J.; Xue, S.; Zhao, Z.K. Characterization of the substrate scope of an alcohol dehydrogenase commonly used as methanol dehydrogenase (2019), Bioorg. Med. Chem. Lett., 29, 1446-1449 .
[Ouyang 2021] Ouyang, Y.; Li, Q.; Kuang, X.; Wang, H.; Wu, J.; Ayepa, E.; Chen, H.; Abrha, G.; Zhang, Z.; Li, X.; Ma, M. YMR152W from Saccharomyces cerevisiae encoding a novel aldehyde reductase for detoxification of aldehydes derived from lignocellulosic biomass (2021), J. Biosci. Bioeng., 131, 39-46 .